Wilkie2013b - immune-induced cancer dormancy and immune evasion-basic (BioModels BIOMD0000000751)

Organism: Homo sapiens
Publication: PMID 24511375
Annotated as: GO:0002418

The paper describes a basic model of immune-induced cancer dormancy and immune evasion. Created by COPASI 4.25 (Build 207)
This model is described in the article: Mathematical models of immune-induced cancer dormancy and the emergence of immune evasion Kathleen P. Wilkie and Philip Hahnfeldt Interface Focus 3: 20130010
Abstract: Cancer dormancy, a state in which cancer cells persist in a host without sig- nificant growth, is a natural forestallment of progression to manifest disease and is thus of great clinical interest. Experimental work in mice suggests that in immune-induced dormancy, the longer a cancer remains dormant in a host, the more resistant the cancer cells become to cytotoxic T-cell-mediated killing. In this work, mathematical models are used to analyse the possible causative mechanisms of cancer escape from immune-induced dormancy. Using a data-driven approach, both decaying efficacy in immune predation and immune recruitment are analysed with results suggesting that decline in recruitment is a stronger determinant of escape than increased resistance to predation. Using a mechanistic approach, the existence of an immune- resistant cancer cell subpopulation is considered, and the effects on cancer dormancy and potential immunoediting mechanisms of cancer escape are analysed and discussed. The immunoediting mechanism assumes that the immune system selectively prunes the cancer of immune-sensitive cells, which is shown to cause an initially heterogeneous population to become a more homogeneous, and more resistant, population. The fact that this selec- tion may result in the appearance of decreasing efficacy in T-cell cytotoxic effect with time in dormancy is also demonstrated. This work suggests that through actions that temporarily delay cancer growth through the targeted removal of immune-sensitive subpopulations, the immune response may actually progress the cancer to a more aggressive state.

Compartments: tumor microenvironment (size 1) NCIT:C94498

Species
- C: initial 1; CL:0001064
- I: initial 100; NCIT:C28241

Reactions
1. immune growth: (nothing) => I
   modifier: C
   rate = tumor_microenvironment * growth_immune(y, I, Ie, u, C)
2. cancer logistic growth: (nothing) => C
   rate = tumor_microenvironment * logistic_growth(a, C, K)
   GO:0008283
3. cancer killing: C => (nothing)
   modifier: I (raises the rate)
   rate = tumor_microenvironment * killing(a0, C, I)
   GO:0002419

Rules and equations
- a0 = 0.000105 * exp((-time) / 168.1)

Functions
- killing(a0, C, I) = a0 * C * I
- logistic_growth(a, C, K) = a * C * (1 - C / K)
- growth_immune(y, I, Ie, u, C) = y * I * (1 - I / (Ie + u * C * I))

Parameters
a = 0.2 1; K = 1e+10 1; y = 0.2 1; Ie = 100 1; u = 0.001 1